Naltrexone
Macaca mulatta, Comparative Toxicogenomics Database, MeSH D009271

Effects on cell and tissue processes:
- Naltrexone inhibits the reaction [[Fentanyl results in increased associative learning] which results in increased susceptibility to Fentanyl] (PMID 27184925)
- Naltrexone inhibits the reaction [[Fentanyl results in increased associative learning] which results in increased susceptibility to Nalbuphine] (PMID 27184925)
- Naltrexone results in increased negative regulation of response to drug (PMID 27184925)
- [Naltrexone results in increased negative regulation of response to drug] which results in decreased susceptibility to Fentanyl (PMID 27184925)
- [Naltrexone results in increased negative regulation of response to drug] which results in decreased susceptibility to Nalbuphine (PMID 27184925)
